Porphyrin and chlorophyll metabolism (pae00860)

Organism: Pseudomonas aeruginosa PAO1
Source: PAMDB

Reactions of these enzymes among the pathway's metabolites:
1. Oxygen + 4 Fe2+ + 4 Hydrogen ion <=> 4 Fe3+ + 2 Water; enzyme: Bacterioferritin (bfr)

Proteins:
Alpha-ribazole phosphatase (cobC, PA1276); Bacterioferritin (bfr, PA3531); Bifunctional adenosylcobalamin biosynthesis protein cobU (cobU, PA1279); Coproporphyrinogen-III oxidase, aerobic (hemF, PA0024); Delta-aminolevulinic acid dehydratase (hemB, PA5243); FMN reductase (ssuE, PA3446); Ferrochelatase (hemH, PA4655); Glutamate-1-semialdehyde 2,1-aminomutase (hemL, PA3977); Glutamyl-tRNA reductase (hemA, PA4666); Glutamyl-tRNA synthetase (gltX, PA3134); Oxygen-independent coproporphyrinogen-III oxidase (hemN, PA1546); Oxygen-independent coproporphyrinogen-III oxidase-like protein yggW (yggW, PA0386); Porphobilinogen deaminase (hemC, PA5260); Siroheme synthase (cysG, PA2611); Uroporphyrinogen decarboxylase (hemE, PA5034); Uroporphyrinogen-III synthase (hemD, PA5259)

Metabolites:
(S)-4-Amino-5-oxopentanoate; 5'-Deoxyadenosine; 5-Aminolevulinic acid; ADP; Adenosine monophosphate; Adenosine triphosphate; Adenosyl cobinamide; Adenosyl cobinamide phosphate; Adenosylcobalamin; Adenosylcobalamin 5'-phosphate; Adenosylcobinamide-GDP; Ammonia; Carbon dioxide; Coproporphyrin III; Coproporphyrinogen I; Coproporphyrinogen III; FMNH; Fe2+; Fe3+; Flavin Mononucleotide; Glycine; Guanosine diphosphate; Guanosine monophosphate; Guanosine triphosphate; Heme; Heme O; Hydrogen ion; Hydrogen peroxide; Hydroxymethylbilane; L-Glutamate; L-Glutamyl-tRNA(Glu); L-Methionine; L-Threonine; Maltotriose; Menaquinol 6; Menaquinone; N1-(5-Phospho-a-D-ribosyl)-5,6-dimethylbenzimidazole; N1-(alpha-D-ribosyl)-5,6-dimethyl-benzimidazole; NAD; NADH; NADP; NADPH; Nicotinamide ribotide; Nicotinic acid; Oxygen; Porphobilinogen; Precorrin 2; Precorrin-1; Protoporphyrin IX; Protoporphyrinogen IX; Pyrophosphate; S-Adenosylhomocysteine; S-Adenosylmethionine; Siroheme; Sirohydrochlorin; Triphosphate; Uroporphyrin III; Uroporphyrinogen I; Uroporphyrinogen III; Water